MNXR183779: sn-2 acyl-lipid omega-3 desaturase (ferredoxin)

Reaction: 2 H(+) (MNXM1) + 1,2-di-(9Z,12Z-octadecadienoyl)-3-beta-D-galactosyl-sn-glycerol (MNXM62077) + 2 Reduced-ferredoxins (MNXM681091) + O2 (MNXM735438) = 2 Oxidized-ferredoxins (MNXM588581) + 1-18:2-2-18:3-monogalactosyldiacylglycerol (MNXM734134) + 2 H2O (WATER)
Mass and charge balanced.
Compounds:
- H(+) (MNXM1; mnx:PROTON), H, charge 1, SMILES [H+]
- 1,2-di-(9Z,12Z-octadecadienoyl)-3-beta-D-galactosyl-sn-glycerol (MNXM62077; chebi:90506), C45H78O10, charge 0, SMILES CCCCC/C=C\C/C=C\CCCCCCCC(=O)OC[C@H](CO[C@@H]1O[C@H](CO)[C@H](O)[C@H](O)[C@H]1O)OC(=O)CCCCCCC/C=C\C/C=C\CCCCC
- Reduced-ferredoxins (MNXM681091; seedM:cpd28082), Fe2S2*8, charge 5, SMILES [*][*][Fe+2]1([*][*])S[Fe+3]([*][*])([*][*])S1
- O2 (MNXM735438; chebi:15379), O2, charge 0, SMILES O=O
- Oxidized-ferredoxins (MNXM588581; seedM:cpd27757), Fe2S2*8, charge 6, SMILES [*][*][Fe+3]1([*][*])S[Fe+3]([*][*])([*][*])S1
- 1-18:2-2-18:3-monogalactosyldiacylglycerol (MNXM734134; metacycM:CPD-8166), C45H76O10, charge 0, SMILES CC/C=C\C/C=C\C/C=C/CCCCCCCC(=O)O[C@H](COC(=O)CCCCCCC/C=C\C/C=C\CCCCC)CO[C@@H]1O[C@H](CO)[C@H](O)[C@H](O)[C@H]1O
- H2O (WATER; mnx:WATER), H2O, charge 0, SMILES [H]O[H]
EC numbers: 1.14.19.35 (sn-2 acyl-lipid omega-3 desaturase (ferredoxin))

The same reaction in each source database:
- ModelSEED rxn40976: O2 + 2 H+ + 1,2-(9Z,12Z-octadecadienoyl)-3-O-beta-D-galactosyl-sn-glycerol + 2 Reduced-ferredoxins = 2 H2O + 1-(9Z,12Z-octadecadienoyl)-2-(9Z,12Z,15Z-octadecatrienoyl)-3-O-beta-D-galactosyl-sn-glycerol + 2 Oxidized-ferredoxins
